Pathway figure: STRING pathway analysis depicting protein–protein interaction (PPI) networks
Paper: Examining Transcriptomic Alterations in Rat Models of Intracerebral Hemorrhage and Severe Intracerebral Hemorrhage. Shaik Ismail Mohammed Thangameeran, et al. Biomolecules. 2024 Jun;14(6). PMC11202056, F8
Candidate Homo sapiens genes, from OCR of the figure and alias matching: CLEC7A, SCIMP, NAPSA, STAC2, ROBO3, REG3G, PLA2G4D, ERICH5, INHBA, MYOCD, HTRA4, HELT, ALPP, PRSS22, ADAM33, PDE6B, NPY2R, CA10, TMEM114, GPR174, CXCL13, ESPN, MOS

Caption: STRING pathway analysis depicting protein–protein interaction (PPI) networks. (A) PPI network for ICH vs. normal; (B) PPI network of severe ICH vs. normal; and (C) PPI network of severe ICH vs. ICH. The analysis parameters were set with a high-confidence score threshold (0.7) to ensure the specificity of interactions
